Synthetic gene circuits for self-regulated drug delivery systems
Bioengineering Approaches to Accelerate Clinical Translation of Stem Cell Therapies Treating Osteochondral Diseases. Meng Wang, et al. Stem Cells Int. 2020;2020:8874742. PMC7775142, F5

Synthetic gene circuits for self-regulated drug delivery systems. (a) IL-1 induced IL-1Ra expression through the NF-κB signaling pathway. (b) sTNFR1 inserted in CCL2 loci can be initiated by TNF and inhibit TNF in return. Reproduced with permission [, ].

Text mining of the figure suggests these Homo sapiens genes: ADAMTS5, CXCL10, IL6, CCL2, CD2
